# probable citrate transporter (PA5468)

Organism: Pseudomonas aeruginosa PAO1
Location: Cytoplasmic Membrane
General function: citrate transport, transmembrane transport
Specific function: citrate transmembrane transporter activity

## Reactions
succinate[cytosol] + citrate[periplasm] => citrate[cytosol] + succinate[periplasm]

## Gene Ontology
Component: integral component of membrane
Function: citrate transmembrane transporter activity
Process: citrate transport; transmembrane transport